Probable E3 ubiquitin-protein ligase MARCH10 (gene MARCH10, UniProt Q8NA82, HMDBP09267, locus 17q23.2); also called MARCH-X, Membrane-associated RING finger protein 10, Membrane-associated RING-CH protein X, RING finger protein 190

Organism: Homo sapiens
Type: enzyme
EC: 2.3.2.27
General function: Involved in zinc ion binding
Specific function: E3 ubiquitin-protein ligase (Probable). E3 ubiquitin ligases accept ubiquitin from an E2 ubiquitin-conjugating enzyme in the form of a thioester and then directly transfer the ubiquitin to targeted substrates
Domains: zf-C3HC4 (PF00097)

Associated metabolites
Adenosine monophosphate; Pyrophosphate; Adenosine triphosphate; Phosphate

Gene Ontology
Function: cation binding; zinc ion binding; transition metal ion binding; binding; metal ion binding; ion binding

References
PMID 14702039, PMID 15489334, PMID 19413330, PMID 16625196